Organism: Pseudomonas aeruginosa (strain LESB58)

Regulator: HTH-type transcriptional regulator BetI, gene betI (PLES_57691), UniProt B7V5R5
  Function: Repressor involved in the biosynthesis of the osmoprotectant glycine betaine. It represses transcription of the choline transporter BetT and the genes of BetAB involved in the synthesis of glycine betaine (By similarity).

Sub-pathway: betaine aldehyde from choline (cytochrome c reductase route)
Step 1 of 1: Oxygen-dependent choline dehydrogenase, gene betA (PLES_57671), UniProt B7V5R3, EC 1.1.99.1, 1.2.1.8
  choline + A = betaine aldehyde + AH2 [RHEA:17433]
  betaine aldehyde + NAD(+) + H2O = glycine betaine + NADH + 2 H(+) [RHEA:15305]
  Cofactors: FAD
  Function: Involved in the biosynthesis of the osmoprotectant glycine betaine. Catalyzes the oxidation of choline to betaine aldehyde and betaine aldehyde to glycine betaine at the same rate.
  Evidence for the pathway: by sequence model

Sub-pathway: betaine from betaine aldehyde
Step 1 of 1: Betaine aldehyde dehydrogenase, gene betB (PLES_57681), UniProt B7V5R4, EC 1.2.1.8
  betaine aldehyde + NAD(+) + H2O => glycine betaine + NADH + 2 H(+) [RHEA:15305]
  Cofactors: K(+)
  Function: Involved in the biosynthesis of the osmoprotectant glycine betaine. Catalyzes the irreversible oxidation of betaine aldehyde to the corresponding acid.
  Evidence for the pathway: by sequence model

Pathway: betaine biosynthesis via choline pathway (amine and polyamine biosynthesis) in Pseudomonas aeruginosa (strain LESB58).
